Schematic diagram summarizing the role of SNCG in promoting HGSOC progression
SNCG promotes the progression and metastasis of high-grade serous ovarian cancer via targeting the PI3K/AKT signaling pathway. Jing Zhang, et al. J Exp Clin Cancer Res. 2020;39:79. PMC7204046, F5

The schematic diagram summarizing the role of SNCG in promoting HGSOC progression. SNCG promotes the phosphorylation of AKT, mTOR, and p70S6K, which regulating the malignant behaviors in ovarian cancer cells

Possible Homo sapiens genes, matched automatically to the figure's text: SNCG, TUBE1, AKT2, AKT3, AKT1, MTOR, RPS6KB1, RPS6KB2
